Iron metabolism-related pathway in ferroptosis
Ferroptosis, a Regulated Neuronal Cell Death Type After Intracerebral Hemorrhage. Qinqin Bai, et al. Front Cell Neurosci. 2020;14:591874. PMC7701249, F2

The iron metabolism-related pathway in ferroptosis. In the plasma, Fe(III) combined with TF to form TBI, which bound to TfR1 internalized by endocytosis. Iron is liberated from TF and reduced to Fe(II) in the endosome, which was transported into the cytosol by ZIP14/8 and divalent metal transporter 1 (DMT1) interacted by PCBP2. NCOA4 can directly deliver ferritin to the autophagosome, and it is degraded to Fe(III) for heme synthesis. Heme is degraded to Fe(II) by HO-1, which is transported out of the cell by Fpn. The expression of HO-1 can be upregulated by oxidative stress through the p62-Keap1-NRF2 pathway, thereby inducing ferroptosis. TF, transferrin; TBI, transferrin-bound iron; TfR, transferrin receptor; ZIP, ZRT/IRT-like protein; DM, divalent metal transporter; PCBP, poly rC binding protein; NCOA4, nuclear co-activator 4; Poly rC, binding protein; HO-1, heme oxygenase.

Text mining of the figure suggests these Homo sapiens genes: TF, PCBP2, NCOA4
